Pathway figure: SDF-1 induces angiogenesis-related signaling pathways in HUVECs co-cultured with SMMC-7721 hepatocellular carcinoma cells (A)
Paper: Plumbagin Restrains Hepatocellular Carcinoma Angiogenesis by Stromal Cell-Derived Factor (SDF-1)/CXCR4-CXCR7 Axis. Jing Zhong, et al. Med Sci Monit. 2019;25:6110-6119. PMC6707097, F5
Automatic matches of the figure's words to Homo sapiens gene names (unchecked): CXCL12, CXCL8, ACKR3, PIK3CA, PIK3CB, PIK3CD, PIK3CG, PIK3R3, PIK3R4, PIK3R5, PIK3R6, PIK3R1, PIK3R2, NFKB1, AKT1, AKT2, AKT3, VEGFA, VEGFB, VEGFC, VEGFD, PGF, CXCR4

Caption: SDF-1 induces angiogenesis-related signaling pathways in HUVECs co-cultured with SMMC-7721 hepatocellular carcinoma cells (A). PL inhibits the angiogenic SDF-1/CXCR4-CXCR7 axis activity of HUVECs co-cultured with SMMC-7721 hepatoma cells, downregulates the mechanism of PI3K/Akt pathway, and improves the microenvironment of hepatocellular carcinoma (B).
